VPS26B
Organism: Homo sapiens
Identifier: Q4G0F5
Protein name: Vacuolar protein sorting-associated protein 26B

Regulation collected from pathway and interaction resources:
1. ATM (Serine-protein kinase ATM) acts on VPS26B [SPIKE; PMID 17525332]
2. E2F4 (Transcription factor E2F4) regulates transcription of VPS26B [HTRIdb; PMID 17531812]
3. Binding partners, no direction known: VPS35 [HINT, HPRD, HuRI, IntAct; PMID 16190980, 24980502, 26496610, 33961781, 35271311, 32296183]

Intercellular roles and location: intracellular